MetaCyc pathway class: Metabolic Clusters

ModelSEED biochemistry holds 506 reactions in this class.

Narrower classes: Ammonia Assimilation; Cytokinin Degradation; Gibberellin Degradation; Gibberellin Inactivation; L-aspartate Biosynthesis

Pathways whose reactions all fall in this class (89):
- α-amyrin biosynthesis (1 reactions)
- (8E,10E)-dodeca-8,10-dienol biosynthesis (11 reactions)
- 1,2-propanediol biosynthesis from lactate (engineered) (6 reactions)
- 2,2'-dihydroxyketocarotenoids biosynthesis (6 reactions)
- 2,3-cis-flavanols biosynthesis (6 reactions)
- 2,3-trans-flavanols biosynthesis (3 reactions)
- 2-methylketone biosynthesis (6 reactions)
- Ac/N-end rule pathway (21 reactions)
- adlupulone and adhumulone biosynthesis (6 reactions)
- ammonia assimilation cycle I (2 reactions)
- ammonia assimilation cycle II (2 reactions)
- ammonia assimilation cycle III (2 reactions)
- anthocyanidin 3-malylglucoside biosynthesis (acyl-glucose dependent) (3 reactions)
- anthocyanidin acylglucoside and acylsambubioside biosynthesis (10 reactions)
- anthocyanidin sambubioside biosynthesis (5 reactions)
- anthocyanidin sophoroside metabolism (6 reactions)
- Arg/N-end rule pathway (eukaryotic) (14 reactions)
- bombykol biosynthesis (3 reactions)
- brassinosteroids inactivation (11 reactions)
- carotenoid cleavage (11 reactions)
- cellulose and hemicellulose degradation (cellulolosome) (3 reactions)
- citreoisocoumarin and bikisocoumarin biosynthesis (4 reactions)
- colupulone and cohumulone biosynthesis (7 reactions)
- cytokinin-O-glucosides biosynthesis (8 reactions)
- cytokinins 7-N-glucoside biosynthesis (14 reactions)
- cytokinins 9-N-glucoside biosynthesis (12 reactions)
- cytokinins degradation (5 reactions)
- D-sorbitol biosynthesis I (3 reactions)
- detoxification of reactive carbonyls in chloroplasts (10 reactions)
- dicranin biosynthesis (8 reactions)
- divinyl ether biosynthesis I (4 reactions)
- dTDP-L-rhamnose biosynthesis (2 reactions)
- ecdysteroid metabolism (arthropods) (5 reactions)
- esterified suberin biosynthesis (1 reactions)
- gibberellin inactivation I (2β-hydroxylation) (10 reactions)
- gibberellin inactivation II (methylation) (4 reactions)
- gibberellin inactivation III (epoxidation) (15 reactions)
- glucosinolate activation (8 reactions)
- hydrogen sulfide biosynthesis II (mammalian) (6 reactions)
- L-asparagine biosynthesis II (1 reactions)
- L-asparagine degradation I (1 reactions)
- L-aspartate biosynthesis (1 reactions)
- L-aspartate degradation I (1 reactions)
- L-glutamate and L-glutamine biosynthesis (7 reactions)
- L-glutamate biosynthesis I (1 reactions)
- L-glutamate biosynthesis II (3 reactions)
- L-glutamate biosynthesis III (1 reactions)
- L-glutamate biosynthesis IV (1 reactions)
- L-glutamate biosynthesis V (1 reactions)
- L-glutamate degradation I (1 reactions)
- L-glutamate degradation II (2 reactions)
- L-glutamate degradation X (3 reactions)
- L-glutamine biosynthesis I (1 reactions)
- L-glutamine degradation II (1 reactions)
- lupeol biosynthesis (1 reactions)
- lupulone and humulone biosynthesis (7 reactions)
- monolignol glucosides biosynthesis (8 reactions)
- N-end rule pathway I (prokaryotic) (3 reactions)
- N-end rule pathway II (prokaryotic) (2 reactions)
- O-antigen building blocks biosynthesis (E. coli) (13 reactions)
- oxidized GTP and dGTP detoxification (6 reactions)
- pentacyclic triterpene biosynthesis (10 reactions)
- phenolic malonylglucosides biosynthesis (7 reactions)
- phenylpropanoid biosynthesis, initial reactions (3 reactions)
- phenylpropanoids methylation (ice plant) (10 reactions)
- phospholipases (5 reactions)
- pinosylvin metabolism (3 reactions)
- podophyllotoxin glucosides metabolism (5 reactions)
- pterocarpan phytoalexins modification (maackiain, medicarpin, pisatin, phaseollin) (9 reactions)
- purine deoxyribonucleosides salvage (8 reactions)
- pyrimidine deoxyribonucleotide phosphorylation (4 reactions)
- pyrimidine deoxyribonucleotides biosynthesis from CTP (9 reactions)
- pyrimidine deoxyribonucleotides de novo biosynthesis I (10 reactions)
- pyrimidine deoxyribonucleotides de novo biosynthesis III (10 reactions)
- pyrimidine deoxyribonucleotides de novo biosynthesis IV (8 reactions)
- pyrimidine deoxyribonucleotides dephosphorylation (3 reactions)
- Spodoptera littoralis pheromone biosynthesis (28 reactions)
- sporopollenin precursors biosynthesis (20 reactions)
- sterol:steryl ester interconversion (yeast) (4 reactions)
- suberin monomers biosynthesis (24 reactions)
- sulfur volatiles biosynthesis (2 reactions)
- superpathway of ammonia assimilation (plants) (3 reactions)
- superpathway of bitter acids biosynthesis (20 reactions)
- superpathway of L-aspartate and L-asparagine biosynthesis (4 reactions)
- tRNA charging (41 reactions)
- tRNA methylation (yeast) (16 reactions)
- UDP-N-acetyl-D-glucosamine biosynthesis I (9 reactions)
- volatile cinnamoic ester biosynthesis (4 reactions)
- volatile esters biosynthesis (during fruit ripening) (7 reactions)